Pathway figure: Adrenal steroidogenic pathways
Paper: Endocrine disrupting chemicals and the adrenal gland. Gülay ŞİMŞEK BAĞIR, et al. Turk J Med Sci. 2025;55(7). PMC12758923, F2
Automatic matches of the figure's words to Homo sapiens gene names (unchecked): CYP11A1, STAR, CYP17A1, HSD3B2, CYP21A2, CYP11B1, CYP11B2

Caption: Adrenal steroidogenic pathways. Adapted from Williams Textbook of Endocrinology, Adrenal Cortex and Endocrine Hypertension, Chapter 13, page 476. StAR: steroidogenic acute regulatory protein, CYP: mitochondrial cytochrome P450 type, CYP11A1: P450 side-chain cleavage enzyme, CYP11B1: 11β-hydroxylase, CYP11B2: aldosterone synthase, CYP17A1: 17α-hydroxylase, CYP21A2: 21-hydroxylase, DHEA: dehydroepiandrosterone, DHEAS: dehydroepiandrosterone sulfate, HSD3B2: 3β-hydroxysteroid dehydrogenase type 2
